Curated chemical-gene interactions, Comparative Toxicogenomics Database
Organism: Mus musculus

The compound results in decreased activity of protein:
- Ptgs1, Ptgs2 (PMID 22342441)

Interactions in context:
- the compound inhibits the reaction [Lipopolysaccharides results in increased expression of MAPK1 protein modified form] (PMID 22342441)
- the compound inhibits the reaction [Lipopolysaccharides results in increased expression of MAPK3 protein modified form] (PMID 22342441)
- the compound inhibits the reaction [Lipopolysaccharides results in increased expression of NOS2 mRNA] (PMID 22342441)
- the compound inhibits the reaction [[Lipopolysaccharides results in increased expression of NOS2 mRNA] which results in increased chemical synthesis of Nitric Oxide] (PMID 22342441)

Compound: Pyrazines (MeSH D011719)
